ZDHHC2: pathway-derived functional interactions
Reactome functional interaction network. Organism: Homo sapiens.

ZDHHC2 acts on [catalysis] CKAP4.